Regulon: CcpA regulon
Species: Lactobacillus salivarius subsp. salivarius UCC118
Database: RegPrecise 3
Biological process: Carbon catabolism
Effector: HPr, phosphocarrier protein; Fructose-1,6-bisphosphate
Regulator family: LacI
Regulator locus tag: LSL_0420
Regulog: CcpA - Lactobacillaceae
Regulator type: Transcription factor
Size: 81 genes in 33 operons
Method: comparative genomics reconstruction; positions are relative to the first gene's start codon

Regulated operons:
Operon manO
  Site: TTGTAAGCATTTACGA at -71 (score 4.2)
  manO (LSL_0560): Predicted regulator of the mannose operon, ManO
Operon glgB-glgC-glgD-glgA-glgP-amy1
  Site: GTGAAAGCTATTTCTT at -88 (score 4)
  glgB (LSL_1294): 1,4-alpha-glucan (glycogen) branching enzyme, GH-13-type (EC 2.4.1.18)
  glgC (LSL_1293): Glucose-1-phosphate adenylyltransferase (EC 2.7.7.27)
  glgD (LSL_1292): Glucose-1-phosphate adenylyltransferase (EC 2.7.7.27)
  glgA (LSL_1291): Glycogen synthase, ADP-glucose transglucosylase (EC 2.4.1.21)
  glgP (LSL_1290): Glycogen phosphorylase (EC 2.4.1.1)
  amy1 (LSL_1289): Neopullulanase (EC 3.2.1.135)
Operon coaA-guaA
  Site: TTGAAAGCGTAATATT at -75 (score 4.2)
  coaA (LSL_1538): Pantothenate kinase (EC 2.7.1.33)
  guaA (LSL_1537): GMP synthase (EC 6.3.5.2)
Operon glpK-glpD-glpF
  Sites: GAATAAGCGTTTTCAT at -149 (score 4.4); AAGAAAACGTTTTCTT at -43 (score 4.8)
  glpK (LSL_0110): Glycerol kinase (EC 2.7.1.30)
  glpD (LSL_0111): Alpha-glycerophosphate oxidase (EC 1.1.3.21)
  glpF (LSL_0112): Glycerol uptake facilitator protein
Operon rpiA-rpe
  Site: TTGAAAGGGGTATAAT at -18 (score 4.1)
  rpiA (LSL_1806): Ribose 5-phosphate isomerase A (EC 5.3.1.6)
  rpe (LSL_1807): Ribulose-phosphate 3-epimerase (EC 5.1.3.1)
Operon LSL_1296-nplT
  Site: AAGGAAGCGGTAACAA at -76 (score 4.3)
  LSL_1296: Hypothetical protein
  nplT (LSL_1295): Neopullulanase (EC 3.2.1.135)
Operon manL-manM-manN-manO
  Site: TAGAAATCGTTTACAC at -109 (score 4.3)
  manL (LSL_0086): Mannose-specific PTS system, IIAB component (EC 2.7.1.69)
  manM (LSL_0087): Mannose-specific PTS system, IIC component (EC 2.7.1.69)
  manN (LSL_0088): Mannose-specific PTS system, IID component (EC 2.7.1.69)
  manO (LSL_0089): Predicted regulator of the mannose operon, ManO
Operon manL-manM-manN
  Sites: TAGTAAGTGTTTTCAA at -131 (score 4.3); ATGAAAAGGCTTTATT at -61 (score 4.1)
  manL (LSL_0654): Mannose-specific PTS system, IIAB component (EC 2.7.1.69)
  manM (LSL_0655): Mannose-specific PTS system, IIC component (EC 2.7.1.69)
  manN (LSL_0656): Mannose-specific PTS system, IID component (EC 2.7.1.69)
Operon spxB
  Site: AAGAAAACGTTTGCAA at -53 (score 4.6)
  spxB (LSL_1372): Pyruvate oxidase (EC 1.2.3.3)
Operon sufC-sufD-sufS-sufA-sufB
  Site: ATGTAAGCGTTATTCT at -181 (score 4.2)
  sufC (LSL_1881): Iron-sulfur cluster assembly ATPase protein
  sufD (LSL_1880): Iron-sulfur cluster assembly protein
  sufS (LSL_1879): Cysteine desulfurase (EC 2.8.1.7), SufS subfamily
  sufA (LSL_1878): Fe-S cluster formation protein, NifU-like
  sufB (LSL_1877): Fe-S cluster assembly ABC-type transport system, permease component
Operon mtlA-mtlF-mtlD
  Site: CAGTAAACGTTATCAT at -56 (score 4.2)
  mtlA (LSL_1620): Mannitol-specific PTS system, IIBC component (EC 2.7.1.69)
  mtlF (LSL_1619): Mannitol-specific PTS system, mannitol-specific IIA component (EC 2.7.1.69)
  mtlD (LSL_1618): Mannitol-1-phosphate 5-dehydrogenase (EC 1.1.1.17)
Operon rhaY-rhaB-rhaU-rhaA-rhaD
  Site: TTGAAAACGGTTAATA at -73 (score 4.6)
  rhaY (LSL_1751): Predicted L-rhamnose permease RhaY
  rhaB (LSL_1752): Rhamnulokinase (EC 2.7.1.5)
  rhaU (LSL_1753): L-rhamnose 1-epimerase (EC 5.1.3.-)
  rhaA (LSL_1754): L-rhamnose isomerase (EC 5.3.1.14)
  rhaD (LSL_1755): Rhamnulose-1-phosphate aldolase (EC 4.1.2.19)
Operon pmi
  Site: TTGAAAGTGTATACAT at -39 (score 4.2)
  pmi (LSL_1613): Mannose-6-phosphate isomerase (EC 5.3.1.8)
Operon treP
  Sites: TTGTAAACAATTTCAT at -96 (score 4.5); AAGAAAAGGTTTTCAG at -27 (score 4.1)
  treP (LSL_1512): Trehalose-specific PTS system, EIIABC component (EC 2.7.1.69)
Operon treR-treA
  Site: ATGAAATTGTTTACAA at -130 (score 4.2)
  treR (LSL_1513): Trehalose utilization transcriptional regulator TreR, GntR family
  treA (LSL_1514): Trehalose-6-phosphate hydrolase (EC 3.2.1.93)
Operon pck
  Site: ATGAAAGCGTATTATA at -46 (score 4.4)
  pck (LSL_0395): Phosphoenolpyruvate carboxykinase (EC 4.1.1.49)
Operon lulA-lulC-lulB
  Site: ATGAAAGCGAATTTAA at -69 (score 4.5)
  lulA (LSL_1117): Lactate utilization protein A
  lulC (LSL_1116): Lactate utilization protein C
  lulB (LSL_1115): Lactate utilization protein B
Operon adhX
  Site: TTGTAAACGATGTCAA at -31 (score 4.4)
  adhX (LSL_1748): Zn conatining alcohol dehydrogenase
Operon gabD
  Site: ATGTAAGCGTACTCAA at -37 (score 4.3)
  gabD (LSL_1298): Succinate-semialdehyde dehydrogenase [NAD] (EC 1.2.1.24); Succinate-semialdehyde dehydrogenase [NADP+] (EC 1.2.1.16)
Operon pepQ
  Site: TTGCAAGCGTTTCATA at -125 (score 4)
  pepQ (LSL_0419): Xaa-Pro dipeptidase (EC 3.4.13.9)
Operon ptsH-ptsI
  Sites: TTGTTATCGTTTGCAT at -91 (score 4.1); ATGTAAACGTGTTCTT at -68 (score 4.2)
  ptsH (LSL_0388): Phosphotransferase system, HPr-related protein
  ptsI (LSL_0389): Phosphoenolpyruvate-protein kinase, PTS system component (EC 2.7.3.9)
Operon scrB-scrR
  Sites: ATTTAACCGCTTTTTT at -121 (score 4.1); AAGAATACGTTTACAA at -33 (score 4.5)
  scrB (LSL_0065): Sucrose-6-phosphate hydrolase (EC 3.2.1.26)
  scrR (LSL_0064): Sucrose operon repressor ScrR, LacI family
Operon pdhA-pdhB-pdhC-pdhD-lplA1
  Sites: GTGATAACGATAACAA at -216 (score 4); TTGTAAGCGTTATATA at -67 (score 4.5)
  pdhA (LSL_0153): Dihydrolipoamide dehydrogenase complex (EC 1.8.1.4), E1 component alpha-subunit
  pdhB (LSL_0154): Dihydrolipoamide dehydrogenase complex (EC 1.8.1.4), E1 component beta-subunit
  pdhC (LSL_0155): Dihydrolipoamide dehydrogenase complex (EC 1.8.1.4), E2 component
  pdhD (LSL_0156): Dihydrolipoamide dehydrogenase complex (EC 1.8.1.4), E3 component
  lplA1 (LSL_0157): Lipoate-protein ligase A
Operon scrA
  Site: CATTAAGCGTTTTCAA at -52 (score 4.2)
  scrA (LSL_0066): Sucrose-specific PTS system, IIABC component (EC 2.7.1.69)
Operon ydgI
  Sites: TTTAAAACGTTTTCAT at -150 (score 4.9); GTGAAAACGATTACTA at -43 (score 4.5)
  ydgI (LSL_0134): Putative NAD(P)H nitroreductase
Operon lacLM
  Site: ATGTAAGCATTTTCTT at -32 (score 4.5)
  lacLM (LSL_0376): Beta-galactosidase large subunit (EC 3.2.1.23) / Beta-galactosidase small subunit (EC 3.2.1.23)
Operon sorD-srlM-srlR-srlA-srlE-srlB
  Site: TTGTAACCGTTAACAC at -63 (score 4.3)
  sorD (LSL_1894): Sorbitol-6-phosphate 2-dehydrogenase (EC 1.1.1.140)
  srlM (LSL_1893): Sorbitol operon transcription regulator
  srlR (LSL_1892): Glucitol operon activator protein
  srlA (LSL_1891): Glucitol/sorbitol-specific PTS system, IIC component (EC 2.7.1.69)
  srlE (LSL_1890): Glucitol/sorbitol-specific PTS system, IIBC components (EC 2.7.1.69)
  srlB (LSL_1889): Glucitol/sorbitol-specific PTS system, IIA component (EC 2.7.1.69)
Operon lp_0827
  Site: TTGACACCGCTTACAG at -200 (score 4.3)
  lp_0827 (LSL_1300): Conserved hypothetical protein
Operon malT-galM-mapA-pgmB
  Site: AAGAATGCGATTTCAT at -59 (score 4.5)
  malT (LSL_1282): Predicted maltose/maltodextrin permease
  galM (LSL_1281): Aldose 1-epimerase
  mapA (LSL_1280): Maltose phosphorylase (EC 2.4.1.8) / Trehalose phosphorylase (EC 2.4.1.64)
  pgmB (LSL_1279): Beta-phosphoglucomutase (EC 5.4.2.6)
Operon adc-mmgB
  Sites: TAGTAATCGTTTTCAC at -140 (score 4.3); ATGAAAACGTTTTAAA at -33 (score 5)
  adc (LSL_0135): Probable acetoacetate decarboxylase
  mmgB (LSL_0136): 3-hydroxybutyryl-CoA dehydrogenase (EC 1.1.1.157); 3-hydroxyacyl-CoA dehydrogenase (EC 1.1.1.35)
Operon hcaD
  Site: GTGAAAACGTTCTATA at -56 (score 3.8)
  hcaD (LSL_0137): NADH peroxidase (EC 1.11.1.1)
Operon dhaK-dhaL-dhaM-glpF2
  Site: TTGAAAGCGTTTATAT at -64 (score 5)
  dhaK (LSL_1633): Phosphoenolpyruvate-dihydroxyacetone phosphotransferase (EC 2.7.1.121), dihydroxyacetone binding subunit DhaK
  dhaL (LSL_1632): Phosphoenolpyruvate-dihydroxyacetone phosphotransferase (EC 2.7.1.121), ADP-binding subunit DhaL
  dhaM (LSL_1631): Phosphoenolpyruvate-dihydroxyacetone phosphotransferase (EC 2.7.1.121), subunit DhaM; DHA-specific IIA component
  glpF2 (LSL_1630): Glycerol uptake facilitator protein
Operon galK-galE-galT
  Site: AATAAAACGTTTTCTT at -44 (score 4.3)
  galK (LSL_0381): Galactokinase (EC 2.7.1.6)
  galE (LSL_0382): UDP-glucose 4-epimerase (EC 5.1.3.2)
  galT (LSL_0383): Galactose-1-phosphate uridylyltransferase (EC 2.7.7.10)
